The Autotransporter-1 (AT-1) Family (TC 1.B.12)

Transporter Classification Database family. Class 1: Channels/Pores; subclass 1.B: β-Barrel Porins. Superfamily: Outer Membrane Pore-forming Protein I (OMPP-I) Superfamily. 55 transport systems.

1.B.12.1.1  Autotransporter of adhesin involved in diffuse adherence, AidA (Charbonneau and Mourez, 2007). Heptosylated on 16 ser and thr residues which is required for adhesion (Charbonneau et al., 2007). Gram-negative bacteria AidA of E. coli
  Protein: aidA (Q03155) - Autotransporter adhesin AIDA-I - Escherichia coli - 1 TMS - Cell outer membrane / Multi-pass membrane protein
  Structures: 4MEE
  PMIDs: 1625582, 15950405, 8899706, 10559167, 15547278
  Pfam: PF03797

1.B.12.1.2  Autoexporter of virulence factor G, VirG or IcsAGram-negative bacteria VirG of Shigella flexneri
  Protein: icsA (Q7BCK4) - Outer membrane autotransporter IcsA - Shigella flexneri - Cell outer membrane / Multi-pass membrane protein
  Structures: 3ML3, 5KE1
  PMIDs: 2644195, 11115111, 11292750, 14573649, 12384590, 8468279, 7896693, 2474742, 2542950, 1602963, 8537341, 9582270, 10491394, 10231492, 11481451, 14507362, 15576571
  Pfam: PF03797, PF03212

1.B.12.1.3  The MisL autotransporter/fibronectin binding protein; expression of misL is regulated by MisT (Tükel et al., 2007)
  Example: MisL of Salmonella typhimurium (AAD16954) [Gram-negative bacteria]
  Protein: Q9Z625 - MisL aka Putative autotransported protein - Salmonella typhimurium - 1 TMS - Cell inner membrane / Multi-pass membrane protein
  PMIDs: 9922266, 11677609
  Pfam: PF03797, PF03212

1.B.12.1.4  Putative autotransporter, YcbB; YuaO of 1758 aas.
  Example: Bacteria Proteobacteria YuaO of E. coli K12
  Protein: yuaO (Q9JMS5) - Uncharacterized protein YuaO - Escherichia coli (strain K12) - Cell outer membrane / Peripheral membrane protein

1.B.12.1.5  Biofilm adhesin autotransporter of 1250 aas, YfaL (Berry et al. 2009).
  Example: Bacteria Proteobacteria YfaL of E. coli
  Protein: yfaL (P45508) - Probable autotransporter YfaL - Escherichia coli (strain K12) - 1 TMS

1.B.12.1.6  Autotransporter of 1349 aas, EhaA, involved in autoaggregation, biofilm formation and adhesion to epithelial cells (Wells et al. 2008).
  Example: Bacteria Proteobacteria EhaA of E. coli O157
  Protein: Q8X6C1 - Putative beta-barrel outer membrane protein - Escherichia coli O157:H7 - 2 TMS

1.B.12.1.7  Autotransporter PmpA of 975 aas (Vasilevsky et al. 2016).
  Example: Bacteria Chlamydiae PmpA of Chlamydia trachomatis
  Protein: pmpA (O84417) - Probable outer membrane protein PmpA - Chlamydia trachomatis serovar D (strain ATCC VR-885 / DSM 19411 / UW-3/Cx) - Secreted

1.B.12.1.8  PmpB of 1754 aas (Vasilevsky et al. 2016)
  Example: Bacteria Chlamydiae PmpB of Chlamydia trachomatis
  Protein: o84418 - Chlamydia trachomatis

1.B.12.1.9  PmpD of 1531 aas (Vasilevsky et al. 2016).
  Example: Bacteria Chlamydiae PmpD of Chlamydia trachomatis
  Protein: pmpD (O84818) - Probable outer membrane protein PmpD - Chlamydia trachomatis serovar D (strain ATCC VR-885 / DSM 19411 / UW-3/Cx) - 1 TMS - Secreted

1.B.12.1.10  PmpF of 1034 aas (Vasilevsky et al. 2016).
  Example: Bacteria Chlamydiae PmpF of Chlamydia trachomatis
  Substrates: protein polypeptide chain
  Protein: pmpF (P38008) - Probable outer membrane protein PmpF - Chlamydia trachomatis serovar D (strain ATCC VR-885 / DSM 19411 / UW-3/Cx) - 1 TMS - Secreted

1.B.12.2.1  Autoexporter of pertactin Gram-negative bacteria Ptt of Bordetella pertussis
  Protein: prn (P14283) - Pertactin autotransporter - Bordetella pertussis (strain Tohama I / ATCC BAA-589 / NCTC 13251) - Cell outer membrane / Multi-pass membrane protein
  Structures: 1DAB
  PMIDs: 2542937, 1527510, 12910271, 8609998
  Pfam: PF03797, PF03212

1.B.12.2.2  Autoexporter of tracheal colonization factor Gram-negative bacteria TcfA of Bordetella pertussis
  Protein: Q45343 - TcfA - Bordetella pertussis - Cell outer membrane / Multi-pass membrane protein
  PMIDs: 7476158
  Pfam: PF03797

1.B.12.2.3  Autoexporter of Bordetella resistance to killing proteins Gram-negative bacteria BrkA of Bordetella pertussis
  Protein: brkA (Q45340) - BrkA autotransporter - Bordetella pertussis (strain Tohama I / ATCC BAA-589 / NCTC 13251) - Cell outer membrane / Multi-pass membrane protein
  Structures: 3QQ2
  PMIDs: 7927748, 12910271
  Pfam: PF03797, PF03212

1.B.12.2.4  Autotransporter-1 family member
  Example: Bacteria Firmicutes Autotransporter-1 of Selenomonas sputigena
  Protein: C9LS91 - Outer membrane autotransporter barrel domain protein - Selenomonas sputigena ATCC 35185 - 1 TMS

1.B.12.2.5  Autotransporter, BapC of 909 aas with an established transmembrane β-barrel and a long α-structured passenger domain (Riaz et al. 2015).
  Example: Bacteria Proteobacteria BapC of Bordetella pertussis
  Protein: V9BHF8 - Autotransporter BapC - Bordetella pertussis STO1-CHOC-0019

1.B.12.2.6  Putative autotransporter of 955 aas
  Example: Bacteria Proteobacteria Autotransporter of E. coli
  Protein: ycgV (P76017) - Probable autotransporter YcgV - Escherichia coli (strain K12) - 1 TMS

1.B.12.2.7  Autotransporter of 980 aas, EhaB, involved in biofilm formation as well as adhesion to collagen I and laminin (Wells et al. 2008).
  Example: Bacteria Proteobacteria EhaB of E. coli
  Protein: Q8X5H7 - Putative structural protein (Partial) - Escherichia coli O157:H7 - 1 TMS

1.B.12.3.1  Autoexporter of IgA protease Gram-negative bacteria IgA protease of Neisseria gonorrhoeae
  Protein: iga (P09790) - IgA-specific serine endopeptidase autotransporter - Neisseria gonorrhoeae - 3 TMS - Cell outer membrane / Multi-pass membrane protein
  PMIDs: 3027577, 2511009, 2105953
  Pfam: PF03797, PF02395, PF03212

1.B.12.3.2  Autoexporter of adhesion and penitration protein Gram-negative bacteria Hap of Haemophilus influenzae
  Protein: hap (P45387) - Adhesion and penetration protein autotransporter - Haemophilus influenzae - 1 TMS - Cell outer membrane / Multi-pass membrane protein
  Structures: 3SYJ
  PMIDs: 7830568
  Pfam: PF02395, PF03212

1.B.12.3.3  Autotransporter/adhesin of 912 aas and 1 N-terminal TMS, Aae. Aae mediates A. actinomycetemcomitans adhesion to epithelial cells and may be involved in biofilm formation and interaction with adsorbed salivary proteins (Nunes et al. 2017).
  Example: Bacteria Proteobacteria Aae of Aggregatibacter actinomycetemcomitans (Actinobacillus actinomycetemcomitans) (Haemophilus actinomycetemcomitans)
  Protein: Q5QHR5 - Autotransporter adhesin - Aggregatibacter actinomycetemcomitans (Actinobacillus actinomycetemcomitans) - 2 TMS

1.B.12.4.1  Autoexporter of EPEC-secreted protein C Gram-negative bacteria EspC of E. coli
  Protein: espC (Q9EZE7) - Serine protease EspC - Escherichia coli O127:H6 (strain E2348/69 / EPEC) - 1 TMS - Cell outer membrane / Multi-pass membrane protein
  PMIDs: 8932311, 11119520, 18952797, 7644526, 15155671
  Pfam: PF03797, PF02395

1.B.12.4.2  Autoexporter of temperature-sensitive hemagglutinin, a hemoglobin binding protease, Tsh/Hbp (1377 aas) (Jong and Luirink, 2008; Peterson et al., 2006).
  Example: Tsh/Hbp of E. coli [Gram-negative bacteria]
  Protein: tsh (Q47692) - Temperature-sensitive hemagglutinin tsh autotransporter - Escherichia coli - 1 TMS - Cell outer membrane / Multi-pass membrane protein
  Structures: 3aeh
  PMIDs: 8132344, 10858231, 9916089, 15385451
  Pfam: PF03797, PF02395

1.B.12.4.3  Autotransporter of serine protease, EspP (with long N-terminal leader that prevents improper folding in the periplasm) (Szabady et al., 2005; Ieva et al., 2008)Gram-negative bacteriaEspP of E. coli (NP_052685)
  Protein: espP (Q7BSW5) - Serine protease EspP - Escherichia coli O157:H7 - 1 TMS - Cell outer membrane / Multi-pass membrane protein
  Structures: 2QOM, 3SLJ, 3SLO, 3SLT, 3SZE
  PMIDs: 9194704, 9722640, 9628576, 10376815, 15151995, 15615856
  Pfam: PF03797, PF02395

1.B.12.4.4  Autotransporter-1, Pet (serine protease; 1295 aas)) (Eslava et al., 1998)
  Example: Pet of E. coli (O68900) [Gram-negative bacteria]
  Substrates: protein polypeptide chain
  Protein: pet (O68900) - Serine protease pet autotransporter - Escherichia coli O44:H18 (strain 042 / EAEC) - 1 TMS - Cell outer membrane / Multi-pass membrane protein
  Structures: 4OM9
  PMIDs: 9632580, 20098708, 10225873, 10496914, 11160002
  Pfam: PF03797, PF02395

1.B.12.4.5  Autotransporter-1, Pic (serine protease; (1372 aas)) (Henderson et al., 1999).
  Example: Pic of E. coli (Q7BS42) [Gram-negative bacteria]
  Protein: pic (Q7BS42) - Serine protease pic autotransporter - Escherichia coli O44:H18 (strain 042 / EAEC) - 1 TMS - Cell outer membrane / Multi-pass membrane protein
  PMIDs: 10531204, 20098708
  Pfam: PF03797, PF02395

1.B.12.4.6  Autotransporter-1, Sat (Serine protease; 1295 aas) (Guyer et al., 2000)
  Example: Sat of E. coli (Q8FDW4) [Gram-negative bacteria]
  Protein: sat (Q8FDW4) - Serine protease sat autotransporter - Escherichia coli O6:H1 (strain CFT073 / ATCC 700928 / UPEC) - 1 TMS - Cell outer membrane / Multi-pass membrane protein
  PMIDs: 11029690, 15292145, 12471157, 12117966
  Pfam: PF03797, PF02395

1.B.12.4.7  Vacuolating Autotransporter-1, Vat (1376 aas; protease; pertactin-like passenger domain; virulence factor)
  Example: Vat of E. coli (A1A7W8) [Gram-negative bacteria]
  Protein: A1A7W8 - Vacuolating autotransporter - Escherichia coli O1:K1 / APEC - 1 TMS
  PMIDs: 17293413
  Pfam: PF03797, PF02395

1.B.12.5.1  Autoexporter of serine protease Gram-negative bacteria Ssp of Serratia marcescens
  Substrates: serine protease inhibitor
  Protein: P09489 - Extracellular serine protease - Serratia marcescens - 1 TMS - Secreted
  PMIDs: 3011754, 1639760
  Pfam: PF03797, PF00082

1.B.12.5.2  The Azorhizobial autotransporter AoaA, required for N- fixing activity of stem nodules (Suzuki et al., 2008).
  Example: AoaA of Azorhizobium caulinodans (A8IBA8) [Gram-negative bacteria]
  Protein: A8IBA8 - Uncharacterized protein - Azorhizobium caulinodans (strain ATCC 43989 / DSM 5975 / ORS 571) - 1 TMS - Cell membrane / Multi-pass membrane protein

1.B.12.5.3  The cytotoxin/agglutinin AT-1 protein, Pta (Alamuri and Mobley, 2008).
  Example: Pta of Proteus mirabilis (B4F2I9) [Gram-negative bacteria]
  Protein: B4F2I9 - Autotransporter (Serine protease) - Proteus mirabilis (strain HI4320) - 1 TMS - Cell membrane / Multi-pass membrane protein
  PMIDs: 18375554
  Pfam: PF03797, PF00082

1.B.12.5.4  Autotransporter-1, ShdA (2035 aas) (Kingsley et al., 2003)
  Example: ShdA of Salmonella enterica (Q9XCJ4) [Gram-negative bacteria]
  Protein: Q9XCJ4 - ShdA - Salmonella typhimurium - 1 TMS
  PMIDs: 12540539
  Pfam: PF03797

1.B.12.5.5  Autotransporter-1, BigA (1953 aas) (Lauri et al. 2011).
  Example: Bacteria Proteobacteria BigA of Salmonella typhimurium (P25927)
  Protein: bigA (P25927) - Putative surface-exposed virulence protein BigA - Salmonella typhimurium (strain LT2 / SGSC1412 / ATCC 700720) - 1 TMS
  PMIDs: 11677609, 1987123

1.B.12.5.6  Autotransporter essential for virulence and biofilm formation of 1242 aas, Pfa1. The passenger domain is a serine protease, cytotoxic to cultured fish cells (Hu et al. 2009).
  Example: Bacteria Proteobacteria Pfa1 of Pseudomonas fluorescens
  Protein: C6G4G4 - Autotransporter - Pseudomonas fluorescens - 1 TMS

1.B.12.5.7  Putative autotransporter of 886 aas
  Example: Bacteria Proteobacteria AT of Bordetella pertussis
  Protein: Q7VYJ2 - Autotransporter - Bordetella pertussis (strain Tohama I / ATCC BAA-589 / NCTC 13251) - 1 TMS

1.B.12.5.8  Autotransporter of 1128 aas
  Example: Bacteria Proteobacteria AT of Chromobacterium vioalceum
  Protein: CV_RS04105 (Q7NZT4) - Putative uncharacterized protein - Chromobacterium violaceum (strain ATCC 12472 / DSM 30191 / JCM 1249 / NBRC 12614 / NCIMB 9131 / NCTC 9757)

1.B.12.5.9  Autoexporter of lipase/esterase, EstA Bacteria Proteobacteria EstA of Pseudomonas aeruginosa
  Protein: estA (O33407) - Esterase EstA - Pseudomonas aeruginosa (strain ATCC 15692 / DSM 22644 / CIP 104116 / JCM 14847 / LMG 12228 / 1C / PRS 101 / PAO1) - Cell outer membrane / Multi-pass membrane protein
  Structures: 3KVN
  PMIDs: 10559163, 10984043
  Pfam: PF03797, PF00657

1.B.12.5.10  Autotransporter, YapE of 1072 aas (Lawrenz et al. 2013).
  Example: Bacteria Proteobacteria YapE of Yersinia pestis
  Protein: Q9F288 - YapE protein - Yersinia pestis - 1 TMS

1.B.12.5.11  Autotransporter outer membrane beta-barrel domain-containing protein of 2358 aa
  Example: Bacteria Proteobacteria Autotransporter outer membrane beta-barrel domain-containing protein of Burkholderia cepacia
  Protein: WP_060331514 - WP_060331514.1 autotransporter-associated beta strand repeat-containing protein - Burkholderia cepacia

1.B.12.5.12  
  Protein: EXI86250.1

1.B.12.6.1  Autoexporter of vacuolating cytotoxin Gram-negative bacteria VacA of Helicobacter pylori

1.B.12.7.1  Autoexporter of Helicobacter surface ring protein Gram-negative bacteria Hsr of Helicobacter mustelae
  Protein: Q48237 - Hsr aka Major ring-forming surface antigen precursor - Helicobacter mustelae. - 1 TMS - Membrane / Multi-pass membrane protein
  PMIDs: 8170397, 11292773
  Pfam: PF03797

1.B.12.8.1  Autoexporter of lipase/esterase, EstAGram-negative bacteriaEstA of Pseudomonas aeruginosa
  Protein: Q1C5U1 - Putative autotransporter - Yersinia pestis bv. Antiqua (strain Antiqua)

1.B.12.8.2  Fluffing protein (Flu) or antigen-43 (Ag-43) (processed proteolytically to the α- (soluble) and β- (membrane anchored) subunits; determines colony morphology and autoaggregation of E. coli K12 (Henderson et al., 1997))
  Example: Flu of E. coli [Gram-negative bacteria]
  Substrates: peptide, ferroheme b
  Protein: flu (P39180) - Antigen 43 - Escherichia coli (strain K12) - 1 TMS - Cell outer membrane / Multi-pass membrane protein
  PMIDs: 9097040, 9278503, 16397293, 16738553, 2661530, 9298646, 9103983
  Pfam: PF03797

1.B.12.8.3  Autotransporter-1, TibA (989 aas; Adhesin/Invasin) (Lindenthal and Elsinghorst, 1999).
  Example: TibA of E. coli (Q9XD84) [Gram-negative bacteria]
  Protein: tibA (Q9XD84) - Autotransporter adhesin/invasin TibA - Escherichia coli O78:H11 (strain H10407 / ETEC) - 1 TMS - Cell outer membrane / Multi-pass membrane protein
  Structures: 4Q1Q
  PMIDs: 10417177, 8039917, 11119488, 15784535
  Pfam: PF03797, PF03212

1.B.12.8.4  Putative outer membrane autotransporter, YnaI, of 863 aas and one N-terminal TMS.
  Example: Bacteria Pseudomonadota YnaI of E. coli
  Substrates: protein polypeptide chain
  Protein: yejO (P33924) - Putative uncharacterized outer membrane protein YejO - Escherichia coli (strain K12) - 1 TMS - Cell outer membrane / Peripheral membrane protein

1.B.12.9.1  Autotransporter of N-terminal passenger domain (3-d structure; Oomen et al., 2004)Gram-negative bacteriaNalP of Neisseria meningitidis (AAN71715)
  Substrates: water, molecule
  Protein: nalP (Q8GKS5) - Neisserial autotransporter lipoprotein NalP - Neisseria meningitidis serogroup B / serotype 15 (strain H44/76) - 1 TMS - Membrane / Multi-pass membrane protein
  Structures: 1UYN, 1UYO
  PMIDs: 11750223, 14617158, 15014442
  Pfam: PF03797, PF00082

1.B.12.9.2  The serine protease autotransporter, SphB1
  Example: SphB1 of Bordetella pertussis (Q7W0C9) [Gram-negative bacteria]
  Substrates: serine protease inhibitor
  Protein: Q7W0C9 - Autotransporter subtilisin-like protease - Bordetella pertussis - Cell membrane / Multi-pass membrane protein
  PMIDs: 12910271
  Pfam: PF03797, PF00082

1.B.12.10.1  The Campylobacter adhesion protein, CapA (Ashgar et al., 2007)
  Example: CapA of Campylobacter jejuni (Q0PAN9) [Gram-negative bacteria]
  Protein: Q0PAN9 - CapA - Campylobacter jejuni - Virion / Lipid-anchor
  PMIDs: 10688204

1.B.12.11.1  The outer membrane acid phosphatase autotransporter, MapA (940 aas) (Hoopman et al., 2008)
  Example: MapA of Moraxella catarrhalis (A9XED4) [Gram-negative bacteria]
  Protein: A9XED4 - MapA - Moraxella catarrhalis - Membrane / Multi-pass membrane protein
  PMIDs: 18065547
  Pfam: PF01569

1.B.12.12.1  The acidic repeat AT protein, ARP (1441 aas) (Litwin et al., 2007) (shows N-terminal sequence similarity to 1.B.12.2.3 and C-terminal similarity to 1.B.12.8.2). Gram-negative Bacteria Arp of Bartonella henselae (Q6G2D1)
  Protein: Q6G2D1 - Arp - Bartonella henselae (Rochalimaea henselae) - 1 TMS - Cell membrane / Multi-pass membrane protein
  PMIDs: 15210978, 17785470
  Pfam: PF03797

1.B.12.12.4  Uncharacterized opacity protein or related surface antigen of 398 aas and 1 N-terminal TMS.
  Example: Bacteria Planctomycetota UP of Candidatus Brocadiaceae bacterium
  Substrates: molecule
  Protein: MBF8275260.1 - MAG: Opacity protein or related surface antigen - Candidatus Brocadiaceae bacterium - 1 TMS

1.B.12.13.1  Surface antigen, Sca2; required for intracellular actin based motility in Rickettsia (Kleba et al., 2010).
  Example: Bacteria Proteobacteria Sca2 of Rickettsia rickettsii (Q3L8P4)
  Protein: Q3L8P4 - Surface antigen - Rickettsia rickettsii - 1 TMS
  Pfam: PF03797

1.B.12.13.2  Autotransporter, OmpA
  Example: Bacteria Proteobacteria OmpA of Rickettsia sp. p1A (B5A5W2)
  Protein: B5A5W2 - OmpA - Rickettsia sp. p1A
  Pfam: PF03797

1.B.12.13.3  Autotransporter, OmpB
  Example: Bacteria Proteobacteria OmpB of Rickettsia helvetica (F1CET6)
  Protein: F1CET6 - Outer membrane protein B - Rickettsia helvetica
  PMIDs: 21529404
  Pfam: PF03797, PF12334

1.B.12.14.1  
  Protein: EHP28584.1